Reaction: protein-N6-(1-hydroxy-2-oxopropyl)-L-lysine hydrolase
KEGG reaction R11563

Equation
Protein N6-(1-hydroxy-2-oxopropyl)-L-lysine + H2O <=> Protein lysine + Lactate

Compounds
- H2O (C00001, H2O)
- Lactate (C01432, C3H6O3)
- Protein lysine (C02188, C7H13N3O2R2)
- Protein N6-(1-hydroxy-2-oxopropyl)-L-lysine (C21467)

Substrate-product pairs
- Protein lysine / Protein N6-(1-hydroxy-2-oxopropyl)-L-lysine (RC00217)
- Lactate / Protein N6-(1-hydroxy-2-oxopropyl)-L-lysine (RC03469)

Enzymes
- protein deglycase (EC 3.5.1.124)

Cross-references
- RHEA: 49555
